A lipid-related gene of Arabidopsis thaliana (LIPID MAPS Proteome Database).

GO function: lipid binding (IEA)
GO process: lipid transport (IEA)
Domains: Bifunctional inhibitor/plant lipid transfer protein/seed storage helical domain; Plant lipid transfer protein/Par allergen

The entry described above is AT5G59330, Bifunctional inhibitor/lipid-transfer protein/seed storage 2S albumin superfamily protein (Arabidopsis thaliana).